Drug: Sifalimumab (USAN/INN)
KEGG drug D09668

Properties
* Formula: C6396H9918N1714O2006S42
* Exact mass: 144177.5032
* Mol weight: 144266.27
* Type: Peptide Monoclonal antibody
* Sequence: (Heavy chain) QVQLVQSGAE VKKPGASVKV SCKASGYTFT SYSISWVRQA PGQGLEWMGW ISVYNGNTNY AQKFQGRVTM TTDTSTSTAY LELRSLRSDD TAVYYCARDP IAAGYWGQGT LVTVSSASTK GPSVFPLAPS SKSTSGGTAA LGCLVKDYFP EPVTVSWNSG ALTSGVHTFP AVLQSSGLYS LSSVVTVPSS SLGTQTYICN VNHKPSNTKV DKKVEPKSCD KTHTCPPCPA PELLGGPSVF LFPPKPKDTL MISRTPEVTC VVVDVSHEDP EVKFNWYVDG VEVHNAKTKP REEQYNSTYR VVSVLTVLHQ DWLNGKEYKC KVSNKALPAP IEKTISKAKG QPREPQVYTL PPSREEMTKN QVSLTCLVKG FYPSDIAVEW ESNGQPENNY KTTPPVLDSD GSFFLYSKLT VDKSRWQQGN VFSCSVMHEA LHNHYTQKSL SLSPGK (Light chain) EIVLTQSPGT LSLSPGERAT LSCRASQSVS STYLAWYQQK PGQAPRLLIY GASSRATGIP DRFSGSGSGT DFTLTISRLE PEDFAVYYCQ QYGSSPRTFG QGTKVEIKRT VAAPSVFIFP PSDEQLKSGT ASVVCLLNNF YPREAKVQWK VDNALQSGNS QESVTEQDSK DSTYSLSSTL TLSKADYEKH KVYACEVTHQ GLSSPVTKSF NRGEC (Disulfide bridge: H22-H96, H143-H199, H260-H320, H366-H424, H225-H'225, H228-H'228, L23-L89, L135-L195, H219-L215)

Efficacy
* Immunosuppressant, Anti-IFN-alpha antibody

Targets
* interferon alpha

Classification
* Target-based classification of drugs > Cytokines and receptors > Cytokines > Interferons > IFNA

Comment
* Treatment of SLE, dermatomyositis, and polymyositis

Cross-references
* CAS: 1006877-41-3
* PubChem: 124490408
